Pathway figure: Targeting the PI3K/AKT/mTOR pathway: potential for lung cancer treatment
Paper: Targeting the PI3K/AKT/mTOR pathway: potential for lung cancer treatment. Haiying Cheng, et al. Lung Cancer Manag. 2014 Jan 1;3(1):67-75. PMC4203662, F2

Caption: Arrows represent activation, whereas the dashed bar represents negative feedback and the solid bars indicate the targets of pharmacological inhibitors.IRS: Insulin receptor substrate; mTORC2: mTOR complex 2; mTORC3: mTOR complex 3; PDK1: Phosphoinositide-dependent kinase 1; PIP2: Phosphatidylinositol bisphosphate; PIP3: Phosphatidylinositol triphosphate; PTEN: Phosphatase and tensin homolog; RTK: Receptor tyrosine kinase.
